Regulon: PerR regulon
Organism: Oceanobacillus iheyensis HTE831
Source: RegPrecise 3
Regulator type: Transcription factor
Regulation mode: repressor
Size: 15 genes in 10 operons
Method: comparative genomics reconstruction; positions are relative to the first gene's start codon
Biological process: Oxidative stress response; Peroxide stress response
Effector: Hydrogen peroxide; Manganese ion, (Mn2+); Iron ion, (Fe2+)
Regulator family: FUR
Regulator locus tag: OB0905
Regulog: PerR - Bacillales

Regulated operons:
Operon yoaA
  Site: TTATAATAATTATAA at -56 (score 6)
  yoaA (OB2645): Uncharacterized N-acetyltransferase
Operon spxA
  Site: TTAGACTAATTTTAA at -72 (score 4.8)
  spxA (OB1213): Transcriptional regulator
Operon ypzK
  Site: TTATACTAATTCTAA at -136 (score 5)
  ypzK (OB1830): GCN5-related N-acetyltransferase (GNAT) domain protein
Operon yeiH
  Sites: TAATAAGTATTATTA at -85 (score 4.6); CTATACTAATTATAG at -37 (score 4.6)
  yeiH (OB3406): Putative membrane protein YeiH
Operon perR
  Sites: TTATAAGGATTATAA at -66 (score 5.3); TAATAATTTTATTAA at -49 (score 4.3)
  perR (OB0905): Transcriptional regulator of peroxide stress response, Fur family
Operon OB0178-OB0179
  Site: TTATAATAACTATAA at -57 (score 5.5)
  OB0178: hypothetical protein
  OB0179: Hypothetical protein
Operon katA
  Site: TTAAAATAATTGTAA at -98 (score 5.2)
  katA (OB0633): Catalase (EC 1.11.1.6)
Operon hemX-hemC-hemD-hemB-hemL
  Sites: CAAAAAGTATTATTA at -250 (score 4); TTGAAAAAATTACAA at -43 (score 4.4)
  hemX (OB2069): HemX protein, negative effector of steady-state concentration of glutamyl-tRNA reductase
  hemC (OB2068): Porphobilinogen deaminase (EC 2.5.1.61)
  hemD (OB2067): Uroporphyrinogen-III synthase (EC 4.2.1.75)
  hemB (OB2066): Delta-aminolevulinic acid dehydratase (EC 4.2.1.24)
  hemL (OB2065): Glutamate-1-semialdehyde aminotransferase (EC 5.4.3.8)
Operon hemA
  Sites: TTATAATAAATATTA at -66 (score 4.8); TTATAATAATATTAA at -49 (score 5.1)
  hemA (OB2070): Glutamyl-tRNA reductase (EC 1.2.1.70)
Operon fur
  Site: TTATAATTATTATAA at -94 (score 6)
  fur (OB1849): Transcriptional regulator for iron transport and metabolism
